RNH70 (SGD:S000003508)
Organism: Saccharomyces cerevisiae S288C
Type: Gene Ontology causal activity model

Annotated activities:
- RNH70 has 3'-5' exonuclease activity [sequence similarity: PMID 9396823]
- RNH70 has 3'-5'-RNA exonuclease activity [mutant phenotype: PMID 10716935]
- RNH70 acts in U5 snRNA 3'-end processing [genetic interaction: PMID 10716935]
- RNH70 acts in tRNA 3'-end processing [genetic interaction: PMID 18456844]
- RNH70 acts in exonucleolytic trimming to generate mature 3'-end of 5.8S rRNA from tricistronic rRNA transcript (SSU-rRNA, 5.8S rRNA, LSU-rRNA) [genetic interaction: PMID 10716935]
- RNH70 acts in generation of mature 3'-end of 5S rRNA generated by RNA polymerase III [mutant phenotype: PMID 10716935]
Other statements:
- RNH70 (located in nucleus) [direct assay: PMID 10359084]
- exonucleolytic trimming to generate mature 3'-end of 5.8S rRNA from tricistronic rRNA transcript (SSU-rRNA, 5.8S rRNA, LSU-rRNA)